SAG1808 - Streptococcaceae
Streptococcaceae, RegPrecise 3

Biological process: Sugar utilization
Regulator family: LacI
Regulator type: Transcription factor
Regulation mode: repressor
Genomes: Streptococcus agalactiae 2603V/R (5 genes); Streptococcus sanguinis SK36 (5 genes)
Most common sites: TGAGTTAACCGTTTAACTTA, TTAGTTAAACGGTTAACTCA, TAAGTTAACCGCTTCGCCCA

Regulated gene orthologs, most conserved first:
- SAG1807 (Conserved hypothetical protein): 2 of 2 genomes (SAG1807, SSA_2086)
- PF00389 (D-isomer specific 2-hydroxyacid dehydrogenase, catalytic domain): 2 of 2 genomes (SAG1806, SSA_2085)
- SAG1805 (Predicted sugar PTS, EIIC component (EC 2.7.1.69), similar to galactitol PTS): 2 of 2 genomes (SAG1805, SSA_2084)
- SAG1804 (Conserved hypothetical protein): 2 of 2 genomes (SAG1804, SSA_2083)
- SAG1803 (Predicted carbohydrate kinase, FGGY family, similar to L-xylulose kinase): 2 of 2 genomes (SAG1803, SSA_2082)
